Oxazepam
Rattus norvegicus, Comparative Toxicogenomics Database, MeSH D010076

Oxazepam results in increased expression of protein:
- Cyp2b1, Cyp2b2 (PMID 16684660)
